Pathway: L-ascorbate degradation
Organism: Escherichia coli (strain K12 / MC4100 / BW2952)

Class: Cofactor degradation

Sub-pathway: D-xylulose 5-phosphate from L-ascorbate
Step 1 of 4: Probable L-ascorbate-6-phosphate lactonase UlaG, gene ulaG (BWG_3904), UniProt C4ZR69, EC 3.1.1.-
  L-ascorbate 6-phosphate + H2O = 3-dehydro-L-gulonate 6-phosphate [RHEA:28803]
  Cofactors: a divalent metal cation
  Location: Cytoplasm
  Evidence for the pathway: by sequence model
Step 2 of 4: 3-keto-L-gulonate-6-phosphate decarboxylase UlaD, gene ulaD (BWG_3908), UniProt C4ZR73, EC 4.1.1.85
  3-dehydro-L-gulonate 6-phosphate + H(+) = L-xylulose 5-phosphate + CO2 [RHEA:14353]
  Cofactors: Mg(2+)
  Function: Catalyzes the decarboxylation of 3-keto-L-gulonate-6-P into L-xylulose-5-P. Is involved in the anaerobic L-ascorbate utilization.
  Evidence for the pathway: by sequence model
Step 3 of 4: L-ribulose-5-phosphate 3-epimerase UlaE, gene ulaE (BWG_3909), UniProt C4ZR74, EC 5.1.3.22
  L-ribulose 5-phosphate = L-xylulose 5-phosphate [RHEA:18497]
  Evidence for the pathway: by sequence model
Step 4 of 4: L-ribulose-5-phosphate 4-epimerase UlaF, gene ulaF (BWG_3910), UniProt C4ZR75, EC 5.1.3.4
  L-ribulose 5-phosphate = D-xylulose 5-phosphate [RHEA:22368]
  Cofactors: Zn(2+)
  Evidence for the pathway: by sequence model
